Regulator: VX-765
Type: chemical
Organism: Homo sapiens
Identifier: CID:53245642

Targets:
- VX-765 (chemical) down-regulates CASP1 by chemical inhibition. Other